Organism: Vibrio vulnificus (strain YJ016)

Sub-pathway: indole and pyruvate from L-tryptophan
Step 1 of 1: Tryptophanase, gene tnaA (VVA1325), UniProt Q7MCR1, EC 4.1.99.1
  L-tryptophan + H2O = indole + pyruvate + NH4(+) [RHEA:19553]
  Cofactors: pyridoxal 5'-phosphate
  Evidence for the pathway: by sequence model

Pathway: L-tryptophan degradation via pyruvate pathway (amino-acid degradation) in Vibrio vulnificus (strain YJ016).
